CTP (cpd00052) in ModelSEED biochemistry

formula C9H12N3O14P3, charge -4, mass 480.0; SMILES Nc1ccn([C@@H]2O[C@H](COP(=O)([O-])OP(=O)([O-])OP(=O)([O-])[O-])[C@@H](O)[C@H]2O)c(=O)n1; InChIKey PCDQPRRSZKQHHS-XVFCMESISA-J

Synonyms: CTP(4-); Cytidine 5'-triphosphate; Cytidine triphosphate; cytidine 5'-triphosphate(4-); cytidine-5'-triphosphate; cytidine-triphosphate

KEGG C00063; MetaCyc CTP; ChEBI 37563; BiGG ctp

Formed in:
- ATP + CDP <=> ADP + CTP (rxn00409, EC 2.7.4.6)
- ATP + NH3 + UTP <=> ADP + Phosphate + CTP + 2 H+ (rxn00410, EC 6.3.4.2)
- H2O + ATP + L-Glutamine + UTP <=> ADP + Phosphate + L-Glutamate + CTP + 2 H+ (rxn00412, EC 6.3.4.2)
- PPi + CMP-2-trimethylaminoethylphosphonate => CTP + 2-Trimethylaminoethylphosphonate (rxn01885, EC 2.7.7.15)
- PPi => CTP (rxn05847, EC 2.7.7.48, 2.7.7.6)
- CMP [outside] + CTP [inside] + 2 H+ [inside] <=> CMP [inside] + CTP [outside] + 2 H+ [outside] (rxn13245)
- CTP [outside] <=> CTP [inside] (rxn29325)
- CTP [outside] + H+ [outside] <=> CTP [inside] + H+ [inside] (rxn29855)
- dCTP => CTP (rxn30989)
- PPi + 4--cytidine5-diphospho-2-C-methyl-D-erythritol => ADP + CTP + 2-C-methyl-D-erythritol4-phosphate (rxn31708, EC 2.7.7.60)
- ATP + NH3 + Uracil Triphosphate <=> ADP + Phosphate + CTP (rxn34035)
- ATP + Mitocondrial Cytidine Diphosphate <=> ADP + CTP (rxn34036, EC 2.7.4.6)
- ADP [inside] + CTP [outside] <=> ADP [outside] + CTP [inside] (rxn34165)
- H2O + dCTP + Ox-Thioredoxin <=> CTP + Red-Thioredoxin (rxn39247)
- H2O + CO2 => Formate + CTP + H+ (rxn43505)
- H2O => CTP + 2 Hydrogen oxide (rxn43986)
- PPi => CTP + KDO (rxn47793, EC 2.7.7.38)
- CDP => CTP (rxn53889)
- PPi + (R)-4'-phosphopantothenoyl-cytidylate => CTP + H+ + 4-phosphopantothenate (rxn59779)
Consumed in:
- H2O + CTP => PPi + CMP + H+ (rxn00367, EC 3.6.1.-, 3.6.1.65)
- H2O + CTP + H+ => NH3 + UTP (rxn00407, EC 3.5.4.13)
- H2O + CTP => Phosphate + H+ + CDP (rxn00408, EC 3.6.1.15, 3.6.1.5)
- Pyruvate + CTP <=> Phosphoenolpyruvate + H+ + CDP (rxn00411, EC 2.7.1.40)
- CTP <=> PPi + 3',5'-Cyclic CMP (rxn00413, EC 4.6.1.6)
- CTP + D-fructose-6-phosphate <=> H+ + CDP + D-fructose-1,6-bisphosphate (rxn00554, EC 2.7.1.11)
- CTP + H+ + Glycerol-3-phosphate <=> PPi + CDPglycerol (rxn00621, EC 2.7.7.39)
- CTP + H+ + Glucose-1-phosphate <=> PPi + CDP-glucose (rxn00702, EC 2.7.7.33)
- CTP + Neu5Ac => PPi + CMP-N-acetylneuraminate (rxn00827, EC 2.7.7.43)
- CTP + Sedoheptulose7-phosphate <=> H+ + CDP + Sedoheptulose 1,7-bisphosphate (rxn01346, EC 2.7.1.11)
- CTP + H+ + Phosphocholine <=> PPi + CDPcholine (rxn01380, EC 2.7.7.15)
- CTP + H+ + Phosphoethanolamine <=> PPi + CDPethanolamine (rxn01479, EC 2.7.7.14)
- CTP + N-Acylneuraminate <=> PPi + CMP-N-acylneuraminate (rxn01892, EC 2.7.7.43)
- CTP + H+ + Ribitol 5-phosphate <=> PPi + CDP-ribitol (rxn02089, EC 2.7.7.40)
- CTP + D-Tagatose 6-phosphate <=> H+ + CDP + D-Tagatose 1,6-biphosphate (rxn02315, EC 2.7.1.11)
- CTP + KDO => PPi + CMP-KDO (rxn02405, EC 2.7.7.38)
- CTP + H+ + N-Methylethanolamine phosphate <=> PPi + CDP-N-methylethanolamine (rxn02421, EC 2.7.7.57)
- CTP + NeuNGc => PPi + CMP-NeuNGc (rxn02943, EC 2.7.7.43)
- CTP + L-Cysteine + Phosphopantetheine => PPi + CMP + (R)-4'-Phosphopantothenoyl-L-cysteine (rxn02954, EC 6.3.2.5)
- CTP + L-Cysteine + Phosphopantetheine => Phosphate + H+ + CDP + (R)-4'-Phosphopantothenoyl-L-cysteine (rxn02955, EC 6.3.2.5)
- CTP + Ciliatine <=> PPi + CMPciliatine (rxn02961, EC 2.7.7.14)
- CTP + H+ + 2-C-methyl-D-erythritol4-phosphate <=> PPi + 4--cytidine5-diphospho-2-C-methyl-D-erythritol (rxn03907, EC 2.7.7.60)
- CTP + trdrd <=> H2O + dCTP + trdox (rxn05235, EC 1.17.4.2)
- CTP + H+ + 0.01 1,2-diacyl-sn-glycerol 3-phosphate <=> PPi + 0.01 CDP-diacylglycerol (rxn05272, EC 2.7.7.41)
- 0.7706 ATP + 0.9496 GTP + 0.5853 CTP + 0.6331 UTP <=> 2.9386 PPi + mRNA (rxn05295)
- CTP + Dolichol <=> H+ + CDP + Dolichyl phosphate (rxn05920, EC 2.7.1.108)
- CTP + H+ + 1,2-diacyl-sn-glycerol 3-phosphate <=> PPi + CDP-diacylglycerol (rxn06043, EC 2.7.7.41)
- CTP + 1,2-didodecanoyl-sn-glycerol 3-phosphate <=> PPi + CDP-1,2-didodecanoylglycerol (rxn08306, EC 2.7.7.41)
- CTP + 1,2-ditetradecanoyl-sn-glycerol 3-phosphate <=> PPi + CDP-1,2-ditetradecanoylglycerol (rxn08307, EC 2.7.7.41)
- CTP + 1,2-ditetradec-7-enoyl-sn-glycerol 3-phosphate <=> PPi + CDP-1,2-ditetradec-7-enoylglycerol (rxn08308, EC 2.7.7.41)
- CTP + 1,2-dihexadecanoyl-sn-glycerol 3-phosphate <=> PPi + CDP-1,2-dihexadecanoylglycerol (rxn08309, EC 2.7.7.41)
- CTP + 1,2-dihexadec-9-enoyl-sn-glycerol 3-phosphate <=> PPi + CDP-1,2-dihexadec-9-enoylglycerol (rxn08310, EC 2.7.7.41)
- CTP + 1,2-dioctadecanoyl-sn-glycerol 3-phosphate <=> PPi + CDP-1,2-dioctadecanoylglycerol (rxn08311, EC 2.7.7.41)
- CTP + 1,2-dioctadec-11-enoyl-sn-glycerol 3-phosphate <=> PPi + CDP-1,2-dioctadec-11-enoylglycerol (rxn08312, EC 2.7.7.41)
- CTP + L-Cysteine + 4-phosphopantothenate => PPi + CMP + H+ + (R)-4'-Phosphopantothenoyl-L-cysteine (rxn09177, EC 6.3.2.5)
- CTP + flavodoxin (reduced) <=> H2O + dCTP + flavodoxin (oxidized) (rxn09237)
- CTP + 0.01 Phosphatidate, yeast-specific <=> PPi + 0.01 CDP-diacylglycerol (rxn09550)
- CTP + Mevalonic acid <=> H+ + CDP + 5-phosphomevalonate (rxn09616)
- CTP + L-Cysteine + 4-phosphopantothenate => Phosphate + H+ + CDP + (R)-4'-Phosphopantothenoyl-L-cysteine (rxn10003)
- CTP + 1,2-diisoheptadecanoyl-sn-glycerol 3-phosphate <=> PPi + CDP-1,2-diisoheptadecanoylglycerol (rxn10220, EC 2.7.7.41)
- CTP + 1,2-dianteisoheptadecanoyl-sn-glycerol 3-phosphate <=> PPi + CDP-1,2-dianteisoheptadecanoylglycerol (rxn10221, EC 2.7.7.41)
- CTP + 1,2-diisotetradecanoyl-sn-glycerol 3-phosphate <=> PPi + CDP-1,2-diisotetradecanoylglycerol (rxn10222, EC 2.7.7.41)
- CTP + 1,2-diisopentadecanoyl-sn-glycerol 3-phosphate <=> PPi + CDP-1,2-diisopentadecanoylglycerol (rxn10223, EC 2.7.7.41)
- CTP + 1,2-dianteisopentadecanoyl-sn-glycerol 3-phosphate <=> PPi + CDP-1,2-dianteisopentadecanoylglycerol (rxn10224, EC 2.7.7.41)
- CTP + 1,2-diisohexadecanoyl-sn-glycerol 3-phosphate <=> PPi + CDP-1,2-diisohexadecanoylglycerol (rxn10225, EC 2.7.7.41)
- CTP + H+ + digeranylgeranylglyceryl phosphate <=> PPi + CDP-2,3-digeranylgeranyl-sn-glycerol (rxn10456)
- CTP + H+ + 2-O-(3'-hydroxy)geranyl-3-O-geranyl-sn-glycerol <=> PPi + CDP-2-O-(3'-hydroxy)geranyl-3-O-geranyl-sn-glycerol (rxn10457)
- CTP + Toxopyrimidine <=> H+ + CDP + 4-Amino-5-phosphomethyl-2-methylpyrimidine (rxn10625)
- CTP + H+ + 1,2-sn-glycerol 3-phosphate <=> PPi + cdp diacylglycerol (C19:0, C19:0) (rxn10675)
- CTP + 1,2-sn-glycerol 3-phosphate <=> PPi + cdp diacylglycerol (C16:0, C19:0) (rxn10679)
- CTP + H+ + 0.02 phosphatidate (Saureus) <=> PPi + 0.02 CDPdiacylglycerol (Saureus) (rxn10859)
- CTP + H+ + PhosphatidicacidHpspecific <=> PPi + CDP-DiacylglycerolHpspecific (rxn10992, EC 2.7.7.41)
- CTP + acylglycerol 3-phosphate <=> PPi + CDP-acylglycerol (rxn11217)
- 0.62 ATP + 0.222 GTP + 0.299 CTP + 0.259 UTP <=> 0.4 ADP + 0.4 Phosphate + PPi + 0.319 mRNA (rxn12361)
- CTP + thioredoxin-dithiol <=> H2O + dCTP + trdox (rxn13137)
- CTP + 1-2-sn-glycerol-3-phosphate-C16-C19 <=> PPi + cdp diacylglycerol (C16:0, C19:0) (rxn13447)
- CTP + 1-2-sn-glycerol-3-phosphate-C19-C19 <=> PPi + cdp diacylglycerol (C19:0, C19:0) (rxn13448)
- 100 H2O + 127 ATP + 23 GTP + 23 CTP + 27 UTP <=> 100 ADP + 100 Phosphate + 100 PPi + 100 H+ + RNA, Shewanella oneidensis MR-1 (rxn13743)
- CTP + H+ + 0.02 1,2-diacyl-sn-glycerol 3-phosphate <=> PPi + 0.02 CDP-diacylglycerol (rxn13889)
- CTP + Riboflavin <=> FMN + H+ + CDP (rxn14039, EC 2.7.1.161)
- CTP + H+ + Foscarnet <=> PPi + Phosphonoformyl-CMP (rxn14100, EC 2.7.7.93)
- CTP + H+ + 2,3-Bis-O-(geranylgeranyl)glycerol 1-phosphate <=> PPi + CDP-2,3-bis-O-(geranylgeranyl)-sn-glycerol (rxn14345, EC 2.7.7.67)
- CTP + beta-D-Fructose 6-phosphate <=> H+ + CDP + beta-D-Fructose 1,6-bisphosphate (rxn15063, EC 2.7.1.11)
- CTP + N-Acetyl-alpha-neuraminate => PPi + CMP-N-acetylneuraminate (rxn15145, EC 2.7.7.43)
- CTP + N-Acetyl-beta-neuraminate => PPi + CMP-N-acetylneuraminate (rxn15146, EC 2.7.7.43)
- ATP + 2 CTP + tRNA precursor <=> 3 PPi + tRNA with a 3' CCA end (rxn16219, EC 2.7.7.72)
- CTP + tRNA precursor <=> PPi + tRNA with a 3' cytidine (rxn16220, EC 2.7.7.72)
- CTP + tRNA with a 3' cytidine <=> PPi + tRNA with a 3' CC end (rxn16221, EC 2.7.7.72)
- CTP + H+ + Inositol 3-phosphate <=> PPi + CDP-1L-myo-inositol (rxn16512, EC 2.7.7.74)
- CTP + Pseudaminic acid => PPi + CMP-pseudaminic acid (rxn16684, EC 2.7.7.81)
- CTP + 2-trans,6-trans-Farnesol <=> H+ + CDP + trans,trans-Farnesyl phosphate (rxn16690, EC 2.7.1.-)
- CTP + trans,trans-Farnesyl phosphate <=> CDP + Farnesyldiphosphate (rxn16691, EC 2.7.4.-, 2.7.4.32)
- CTP + 1,2-Diacyl-sn-glycerol <=> H+ + CDP + 1,2-diacyl-sn-glycerol 3-phosphate (rxn16789, EC 2.7.1.174)
- CTP + CPD-1119 <=> PPi + CPD-189 (rxn19068, EC 2.7.7.43)
- CTP + H+ + L-PHOSPHATIDATE <=> PPi + CDPDIACYLGLYCEROL (rxn19270, EC 2.7.7.41)
- CTP + H+ + dipalmitoyl phosphatidate <=> PPi + CDP-1,2-dipalmitoylglycerol (rxn19272, EC 2.7.7.41)
- CTP + DOLICHOL <=> H+ + CDP + DOLICHOLP (rxn19636, EC 2.7.1.108)
- CTP + (2E,6E,10E)-geranylgeranyl monophosphate <=> CDP + Geranylgeranyl diphosphate (rxn22003, EC 2.7.4.-)
- CTP + Geranylgeraniol <=> H+ + CDP + (2E,6E,10E)-geranylgeranyl monophosphate (rxn22004, EC 2.7.1.-)
- CTP + H+ + Glycerol 2-phosphate <=> PPi + CDP-2-glycerol (rxn22069, EC 2.7.7.-)
- 2 H2O + CTP => 2 Phosphate + CMP + 2 H+ (rxn22519, EC 3.6.1.5)
- CTP + 5,7-diacetamido-3,5,7,9-tetradeoxy-D-glycero-D-galacto-nonulopyranosonic acid => PPi + CMP-legionaminate (rxn22648, EC 2.7.7.82)
- CTP + 1,2-Diacyl-sn-glycerol <=> H+ + CDP + L-PHOSPHATIDATE (rxn23276, EC 2.7.1.174)
- CTP + H+ + D-Xylulose5-phosphate <=> PPi + CDP-D-xylulose (rxn23390, EC 2.7.7.-)
- CTP + Phytol <=> H+ + CDP + phytolmonophosphate (rxn24376, EC 2.7.1.-, 2.7.1.182)
- CTP + 2-keto-3-deoxy-D-glycero-D-galacto-nononate => PPi + CMP-2-keto-3-deoxy-D-glycero-D-galacto-nononate (rxn25968, EC 2.7.7.92)
- CTP + H+ + 2-3-4-Saturated-L-Phosphatidates <=> PPi + CDP-2-3-4-Saturated-Diacylglycerols (rxn26359, EC 2.7.7.41)
- CTP + H+ + Molybdoenzyme molybdenum cofactor <=> PPi + Mast cell degranulating peptide (rxn26361, EC 2.7.7.76)
- CTP + 2 H+ + Reduced-flavodoxins <=> H2O + dCTP + Oxidized-flavodoxins (rxn26471)
- CTP + H+ + Phosphodimethylethanolamine <=> PPi + CDP-N-dimethylethanolamine (rxn26772, EC 2.7.7.-)
- ATP + 2 CTP + tRNA-precursors <=> 3 PPi + tRNAs-with-CCA (rxn27388, EC 2.7.7.72)
- CTP + H+ + 1-(9Z-octadecenoyl)-2-hexadecanoyl-sn-glycero-3-phosphate <=> PPi + CDP-1-18:1(9Z)-2-16:0-glycerol (rxn27745, EC 2.7.7.41)
- CTP + H+ + 1,2-(9Z-octadecenoyl)-sn-glycero-3-phosphate <=> PPi + CDP-1,2-dioctadecenoylglycerol (rxn27746, EC 2.7.7.41)
- CTP <=> PPi + tRNAs-with-CCA (rxn29929, EC 2.7.7.21)
- CTP + 12dag3p_BS <=> PPi + cdpdag_BS (rxn30092)
- CTP + H+ + 0.01 Phosphatidate, yeast-specific <=> PPi + 0.01 cdpdag_BS (rxn30365)
- CTP + H+ + 0.02 Phosphatidate (S. typhimurium) <=> PPi + 0.02 CDP diacylglycerol (S. typhimurium) (rxn30476)
- CTP + Dolichol <=> H+ + CDP + DOLICHOLP (rxn30659)
- CTP <=> PPi + CTP_biomass (rxn31144)
- 0.246 ATP + 0.239 GTP + 0.259 CTP + 0.258 UTP + 0.254 dATP + 0.246 dGTP + 0.268 dCTP + 0.259 TTP <=> Nucleic_acids (rxn31599)
- CTP <=> PPi + C00063_biomass (rxn31638)
- CTP + 2 H+ + Reduced flavodoxin <=> H2O + dCTP + Oxidized flavodoxin (rxn33635)
- 2 H2O + CTP + 2 Glycerol-3-phosphate + 2 C <=> 2 Phosphate + 2 CoA + CMP + Phosphatidylglycerol (rxn33925, EC 2.3.1.15, 2.3.1.51)
- 2 H2O + CTP + 2 Glycerol-3-phosphate + 2 d <=> 2 Phosphate + 2 CoA + CMP + Phosphatidylglycerol (rxn33926, EC 2.3.1.15, 2.3.1.51)
- H2O + CTP + Glycerol-3-phosphate + L-Inositol + 2 C <=> 2 CoA + PPi + CMP + Phosphatidylinositol (rxn33928, EC 2.3.1.15, 2.3.1.51)
- H2O + CTP + L-Serine + Glycerol-3-phosphate + 2 C <=> 2 CoA + CO2 + PPi + CMP + Phosphatidylethanolamine (rxn33930, EC 2.3.1.15, 2.3.1.51)
- CTP + 2-C-Metnyl-D-erythritol-4-phosphate <=> PPi + 4-(Cytidine 5-diphosphate)-2-C-methyl-D-Erythritol (rxn34018, EC 2.7.7.60)
- CTP + 3 H+ + 1-(11Z)-octadecenoyl,2-hexadecanoyl-sn-glycerol 3-phosphate <=> PPi + CDP-1-(9Z)-octadecenoyl,2-hexadecanoyl-sn-glycerol (rxn35157)
- CTP + 3 H+ + 1-(9Z)-octadecenoyl,2-hexadecanoyl-sn-glycerol 3-phosphate <=> PPi + CDP-1-(11Z)-octadecenoyl,2-hexadecanoyl-sn-glycerol (rxn35159)
- CTP + H+ + distearoyl phosphatidate <=> PPi + CDP-1,2-dioctadecanoylglycerol (rxn36659, EC 2.7.7.41)
- CTP + Deoxycytidine <=> H+ + CDP + dCMP (rxn36681, EC 2.7.1.74)
- CTP + phytolmonophosphate <=> CDP + Phytyl diphosphate (rxn37294, EC 2.7.4.-)
- CTP + H+ + beta-D-Fructose 6-phosphate <=> PPi + CDP-D-fructose (rxn41981)
- CTP + 5,7-diacetamido-3,5,7,9-tetradeoxy-L-glycero-D-galacto-non-2-ulosonate => PPi + 8eLeg5Ac7Ac (rxn42205)
- CTP + 2-mono-C18:1 <=> H+ + CDP + 1-Acyl-sn-glycerol 3-phosphate (rxn43737)
- CTP + H+ + 2,3-Bis-(O-phytanyl)-sn-glycerol 1-phosphate <=> PPi + CDP-2,3-bis-O-(phytanyl)-sn-glycerol (rxn44084, EC 2.7.7.67)
- CTP + N-Acetyl-7-O-acetylneuraminate => PPi + CMP-7-O-acetyl-N-acetyl-beta-neuraminate (rxn44095)
- CTP + 8-amino-3,8-dideoxy-D-manno-2-octulosonate => PPi + CMP-8-amino-3,8-dideoxy-alpha-D-manno-octulosonate (rxn44685, EC 2.7.7.90)
- CTP + 2-Hydroxyethylphosphonate <=> PPi + 2-hydroxyethylphosphonate-CMP (rxn44755)
- CTP + H+ + 2-amino-4-phosphonobutanoate <=> CO2 + PPi + CMP-5'-3-(aminopropyl)phosphonate (rxn47210)
- CTP + N-Acylneuraminate <=> PPi + a CMP-N-acyl-beta-neuraminate (rxn48677)
- CTP + di-trans,poly-cis-dolichol <=> H+ + CDP + Dolichyl phosphate (rxn48810)
- ATP + 2 CTP + a tRNA precursor <=> 3 PPi + a tRNA with a 3' CCA end (rxn48906)
- CTP + H+ + a 1,2-diacyl-sn-glycero-3-phosphate <=> PPi + a CDP-1,2-diacyl-sn-glycerol (rxn49044)
- CTP + H+ + Glucose-1-phosphate <=> PPi + CDP-D-glucose (rxn49194)
- CTP + a 1,2-diacyl-sn-glycerol <=> H+ + CDP + a 1,2-diacyl-sn-glycero-3-phosphate (rxn49725)
- CTP + 1,2-diolein <=> H+ + CDP + 1,2-(9Z-octadecenoyl)-sn-glycero-3-phosphate (rxn51767)
- CTP + H+ + 1-octadecanoyl-2-(5Z,8Z,11Z,14Z-eicosatetraenoyl)-sn-glycero-3-phosphate <=> PPi + 1-octadecanoyl-2-(5Z,8Z,11Z,14Z-eicosatetraenoyl)-sn-glycero-3-cytidine-5'-diphosphate (rxn52130)
- CTP + H+ + 1-hexadecanoyl-2-(5Z,8Z,11Z,14Z-eicosatetraenoyl)-sn-glycero-3-phosphate <=> PPi + 1-hexadecanoyl-2-(5Z,8Z,11Z,14Z-eicosatetraenoyl)-sn-glycero-3-cytidine-5'-diphosphate (rxn52131)
- CTP + H+ + 1,2-di-(5Z,8Z,11Z,14Z)-eicosatetraenoyl-sn-glycero-3-phosphate <=> PPi + 1,2-di-(5Z,8Z,11Z,14Z-eicosatetraenoyl)-sn-glycero-3-cytidine-5'-diphosphate (rxn52132)
- CTP + H+ + 1-18:0-2-18:2-phosphatidate <=> PPi + 1-octadecanoyl-2-(9Z,12Z-octadecadienoyl)-sn-glycero-3-cytidine-5'-diphosphate (rxn52133)
- CTP + H+ + 1-stearoyl-2-oleoyl-sn-glycerol 3-phosphate <=> PPi + 1-octadecanoyl-2-(9Z-octadecenoyl)-sn-glycero-3-cytidine-5'-diphosphate (rxn52134)
- CTP + H+ + 1-octadecanoyl-2-(4Z,7Z,10Z,13Z,16Z,19Z-docosahexaenoyl)-sn-glycero-3-phosphate <=> PPi + 1-octadecanoyl-2-(4Z,7Z,10Z,13Z,16Z,19Z-docosahexaenoyl)-sn-glycero-3-cytidine-5'-diphosphate (rxn52135)
- CTP + H+ + 1,2-(9Z, 12Z-octadecadienoyl)-sn-glycero-3-phosphate <=> PPi + 1,2-di-(9Z,12Z-octadecadienoyl)-sn-glycero-3-cytidine-5'-diphosphate (rxn52136)
- CTP + H+ + 1,2-(9Z-octadecenoyl)-sn-glycero-3-phosphate <=> PPi + 1,2-di-(9Z-octadecenoyl)-sn-glycero-3-cytidine-5'-diphosphate (rxn52137)
- CTP + 3-deoxy-D-glycero-beta-D-galacto-non-2-ulopyranosonate => PPi + CMP-2-keto-3-deoxy-D-glycero-D-galacto-nononate (rxn52768)
- Formate + CTP + H+ => H2O + CO2 + dCTP (rxn53183)
- CTP + H+ + D-Ribulose5-phosphate <=> PPi + CDP-D-ribulose (rxn53537)
- CTP + H+ + ribose-5-phosphate <=> PPi + CDP-D-ribose (rxn53586)
- CTP + H+ + L-glutamine phosphate <=> PPi + N(5)-(cytidine 5'-diphosphoramidyl)-L-glutamine (rxn54269)
- 2 CTP + a tRNA precursor <=> 2 PPi + a tRNA with a 3' CC end (rxn54778)
- CTP + UTP <=> 2 PPi + cyclic CMP-UMP (rxn54883)
- S-Adenosyl-L-methionine + CTP + H+ + Donor-H2 <=> H2O + L-Methionine + 5'-Deoxyadenosine + Sulfur-Acceptors + 3'-deoxy-3',4'-didehydro-CTP (rxn55983)
- CTP + H+ + 2,3-bis-O-sesterterpanyl-sn-glycerol 1-phosphate <=> PPi + CDP-2,3-bis-O-sesterterpanyl-sn-glycerol (rxn57548)
- CTP + H+ + a 1-acyl-2-(5Z,8Z,11Z,14Z)-eicosatetraenoyl-sn-glycero-3-phosphate <=> PPi + a CDP-1-acyl-2-arachidonoyl-glycerol (rxn58816)
- CTP + H+ + 2,3-bis-O-geranylfarnesyl-sn-glycerol 1-phosphate <=> PPi + CDP-2,3-bis-O-geranylfarnesyl-sn-glycerol (rxn59381)
- CTP + H+ + MoCo (trioxyo) <=> PPi + cytidylyl molybdenum cofactor (trioxo) (rxn60170)